MNXR160675: Transport of PhetyrGln, Extracellular

Reaction: PMF [side 1] + Phenylalanyl-Tyrosinyl-Glutamine [side 1] = PMF [side 2] + Phenylalanyl-Tyrosinyl-Glutamine [side 2]
Mass and charge balanced. Transport between compartments.

The same reaction in each source database:
- BiGG PHETYRGLNt (Transport of PhetyrGln, Extracellular): H+ [cytosol] + Phenylalanyl-Tyrosinyl-Glutamine [cytosol] = H+ [extracellular] + Phenylalanyl-Tyrosinyl-Glutamine [extracellular]
